IGSF9 (immunoglobulin superfamily, member 9)
Signalling relations curated in SPIKE. Organism: Homo sapiens.

- Interacts with: ASCC2 (IP) [PMID 16169070]